Pathway: L-lysine biosynthesis via DAP pathway
Organism: Streptococcus pneumoniae (strain CGSP14)

Class: Amino-acid biosynthesis

Sub-pathway: (S)-tetrahydrodipicolinate from L-aspartate
Step 3 of 4: 4-hydroxy-tetrahydrodipicolinate synthase, gene dapA (SPCG_0994), UniProt B2IPH2, EC 4.3.3.7
  L-aspartate 4-semialdehyde + pyruvate = (2S,4S)-4-hydroxy-2,3,4,5-tetrahydrodipicolinate + H2O + H(+) [RHEA:34171]
  Location: Cytoplasm
  Evidence for the pathway: by sequence model
Step 4 of 4: 4-hydroxy-tetrahydrodipicolinate reductase, gene dapB (SPCG_1542), UniProt B2IR75, EC 1.17.1.8
  (S)-2,3,4,5-tetrahydrodipicolinate + NAD(+) + H2O = (2S,4S)-4-hydroxy-2,3,4,5-tetrahydrodipicolinate + NADH + H(+) [RHEA:35323]
  (S)-2,3,4,5-tetrahydrodipicolinate + NADP(+) + H2O = (2S,4S)-4-hydroxy-2,3,4,5-tetrahydrodipicolinate + NADPH + H(+) [RHEA:35331]
  Location: Cytoplasm
  Evidence for the pathway: by sequence model

Sub-pathway: LL-2,6-diaminopimelate from (S)-tetrahydrodipicolinate (acetylase route)
Step 1 of 3: 2,3,4,5-tetrahydropyridine-2,6-dicarboxylate N-acetyltransferase, gene dapH (SPCG_2062), UniProt B2IN15, EC 2.3.1.89
  (S)-2,3,4,5-tetrahydrodipicolinate + acetyl-CoA + H2O = L-2-acetamido-6-oxoheptanedioate + CoA [RHEA:13085]
  Evidence for the pathway: by sequence model
Step 3 of 3: N-acetyldiaminopimelate deacetylase, gene SPCG_2061, UniProt B2IN14, EC 3.5.1.47
  N-acetyl-(2S,6S)-2,6-diaminopimelate + H2O = (2S,6S)-2,6-diaminopimelate + acetate [RHEA:20405]
  Evidence for the pathway: by sequence model
